MTMR8: pathway-derived functional interactions
Reactome functional interaction network. Organism: Homo sapiens.

- MTMR8 is functionally linked, without direction, to [same complex, shared input] MTMR9.